MNXR158671: Acyl Coenzyme A Oxidase

Reaction: (17Z)-hexacosenoyl-CoA (MNXM1101945) + O2 (MNXM735438) = H2O2 (MNXM732620) + (2E,17Z)-hexacosadienoyl-CoA (MNXM744593)
Mass and charge balanced.
Compounds:
- (17Z)-hexacosenoyl-CoA (MNXM1101945; chebi:74134), C47H80N7O17P3S, charge -4, SMILES CCCCCCCC/C=C\CCCCCCCCCCCCCCCC(=O)SCCNC(=O)CCNC(=O)[C@H](O)C(C)(C)COP(=O)([O-])OP(=O)([O-])OC[C@H]1O[C@@H](N2C=NC3=C2N=CN=C3N)[C@H](O)[C@@H]1OP(=O)([O-])[O-]
- O2 (MNXM735438; chebi:15379), O2, charge 0, SMILES O=O
- H2O2 (MNXM732620; chebi:16240), H2O2, charge 0, SMILES [H]OO[H]
- (2E,17Z)-hexacosadienoyl-CoA (MNXM744593; chebi:232758), C47H78N7O17P3S, charge -4, SMILES CCCCCCCC/C=C\CCCCCCCCCCCCC/C=C/C(=O)SCCNC(=O)CCNC(=O)[C@H](O)C(C)(C)COP(=O)([O-])OP(=O)([O-])OC[C@H]1O[C@@H](N2C=NC3=C2N=CN=C3N)[C@H](O)[C@@H]1OP(=O)([O-])[O-]

The same reaction in each source database:
- BiGG HMR_3326 (Acyl Coenzyme A Oxidase): Hydrogen peroxide + Trans,Cis-2,17-Hexacosadienoyl Coenzyme A = O2 O2 + 17Z-Hexacosenoyl Coenzyme A
- VMH HMR_3326: O2 + 17Z-Hexacosenoyl Coenzyme A => Hydrogen peroxide + Trans,Cis-2,17-Hexacosadienoyl Coenzyme A
